Organism: Rhodopseudomonas palustris (strain HaA2)

Member: Acyl carrier protein, gene acpP (RPB_2468), UniProt Q2IX87
  Location: Cytoplasm
  Function: Carrier of the growing fatty acid chain in fatty acid biosynthesis.
  Evidence for the pathway: by sequence model
Member: 3-hydroxydecanoyl-[acyl-carrier-protein] dehydratase, gene fabA (RPB_0613), UniProt Q2J2I6, EC 4.2.1.59, 5.3.3.14
  a (3R)-hydroxyacyl-[ACP] = a (2E)-enoyl-[ACP] + H2O [RHEA:13097]
  (3R)-hydroxydecanoyl-[ACP] = (2E)-decenoyl-[ACP] + H2O [RHEA:41860]
  (2E)-decenoyl-[ACP] = (3Z)-decenoyl-[ACP] [RHEA:23568]
  Location: Cytoplasm
  Function: Necessary for the introduction of cis unsaturation into fatty acids. Catalyzes the dehydration of (3R)-3-hydroxydecanoyl-ACP to E-(2)-decenoyl-ACP and then its isomerization to Z-(3)-decenoyl-ACP. Can catalyze the dehydratase reaction for beta-hydroxyacyl-ACPs with saturated chain lengths up to 16:0, being most active on intermediate chain length.
  Evidence for the pathway: by sequence model

Pathway: fatty acid biosynthesis (lipid metabolism) in Rhodopseudomonas palustris (strain HaA2).
